A KEGG ortholog group

[Reactions catalysed]
  5-Methyltetrahydrofolate + L-Homocysteine <=> Tetrahydrofolate + L-Methionine (R00946)
  Selenohomocysteine + 5-Methyltetrahydropteroyltri-L-glutamate <=> L-Selenomethionine + Tetrahydropteroyltri-L-glutamate (R09365)

[Pathways]
  Cysteine and methionine metabolism (map00270)
  Selenocompound metabolism (map00450)
  One carbon pool by folate (map00670)
  Metabolic pathways (map01100)
  Biosynthesis of secondary metabolites (map01110)
  Biosynthesis of amino acids (map01230)
  Antifolate resistance (map01523)
  Cobalamin transport and metabolism (map04980)
  Folate transport and metabolism (map04981)

[Modules]
  Methionine biosynthesis, aspartate => homoserine => methionine (M00017)

[Diseases]
  Homocystinuria (H00183)
  Neural tube defects, folate-sensitive (H00262)
  Methylcobalamin deficiency type G (H01285)

[Functional classification]
  Enzymes > 2. Transferases > 2.1  Transferring one-carbon groups > 2.1.1  Methyltransferases > 2.1.1.13  methionine synthase

Name of this ortholog: 5-methyltetrahydrofolate--homocysteine methyltransferase
KEGG ortholog K00548
Symbol: metH, MTR
EC: 2.1.1.13

[Genes in model organisms]
  Homo sapiens (human): MTR
  Mus musculus (house mouse): Mtr
  Caenorhabditis elegans (nematode): metr-1
  Escherichia coli K-12 MG1655: metH
  Rattus norvegicus (rat): Mtr
  Danio rerio (zebrafish): mtr
  Mycobacterium tuberculosis H37Rv: metH
  Pseudomonas aeruginosa PAO1: metH
  Synechocystis sp. PCC 6803: metH

[Cross-references]
  COG: COG0646 COG1410
  GO: 0008705

[References]
  Banerjee RV et al. Cloning and sequence analysis of the Escherichia coli metH gene encoding cobalamin-dependent methionine synthase and isolation of a tryptic fragment containing the cobalamin-binding domain. J Biol Chem 264:13888-95 (1989) PMID:2668277
